Pathway: UMP biosynthesis via salvage pathway
Organism: Yersinia pseudotuberculosis serotype I (strain IP32953)

Class: Pyrimidine metabolism

Sub-pathway: UMP from uracil
Step 1 of 1: Uracil phosphoribosyltransferase, gene upp (YPTB2794), UniProt Q668E6, EC 2.4.2.9
  UMP + diphosphate = 5-phospho-alpha-D-ribose 1-diphosphate + uracil [RHEA:13017]
  Cofactors: Mg(2+)
  Regulation: Allosterically activated by GTP.
  Evidence for the pathway: by sequence model

Sub-pathway: UMP from uridine
Step 1 of 1: Uridine kinase, gene udk (YPTB1536), UniProt Q66C70, EC 2.7.1.48
  uridine + ATP = UMP + ADP + H(+) [RHEA:16825]
  cytidine + ATP = CMP + ADP + H(+) [RHEA:24674]
  Location: Cytoplasm
  Evidence for the pathway: by sequence model
